DBR1 (Homo sapiens): relations recorded in Comparative Toxicogenomics Database
This database curates links between chemicals and genes. Its gene-to-gene pairs are inferred by rule, often only because both genes are linked to the same chemical, so the cited papers may not show a direct effect.

DBR1 has its expression controlled by NOG [PMID 27188386].
DBR1 has its state changed by OGA.
DBR1 is affected by 2,3,7,8-tetrachlorodibenzodioxine [PMID 29704546]; FR900359 [PMID 37730182]; Resveratrol [PMID 23557933]; Salinomycin [PMID 19682730]; acrylamide [PMID 32763439]; copper(II) sulfate [PMID 19549813]; cyclosporin A [PMID 25562108]; dorsomorphin [PMID 27188386]; enzyme inhibitor [PMID 23301498]; formaldehyde [PMID 23649840]; ivermectin [PMID 32959892]; leflunomide [PMID 28988120]; methyl methanesulfonate [PMID 23649840, 26011545]; methylisothiazolinone [PMID 31629900]; p-chloromercuribenzoic acid [PMID 26272509, 27188386]; quercetin [PMID 21632981]; ribonucleotide.